Relations of Homo sapiens thiamine phosphate in PANTHER, through Pathway Commons
Pathway Commons derived these pairs by rule from the database's reactions. Any PMIDs belong to those reactions, and may not test the pair.

thiamine phosphate is produced from thiamine(1+) diphosphate(3-).
thiamine phosphate is used to produce thiamine(1+).